Nitrogen metabolism in Caenorhabditis elegans
Subsystem of Yilmaz2016 - Genome scale metabolic model - Caenorhabditis elegans (iCEL1273) (BioModels MODEL1604210000), a genome-scale metabolic model of Caenorhabditis elegans. It holds 3 reactions and 8 genes.

reaction | equation | compartment | EC | gene rule | PMID
carbonate hydro-lyase (carbon-dioxide-forming) | CO2 + H2O ⇌ H+ + Bicarbonate | cytosol | - | ((bca-1 or bca-2) or cah-4 or (cah-3 or cah-5 or cah-6)) or (cah-1 or cah-2) | -
carbonate hydro-lyase (carbon-dioxide-forming) | CO2 + H2O ⇌ H+ + Bicarbonate | mitochondria | - | bca-1 or cah-4 | -
carbonate hydro-lyase (carbon-dioxide-forming) | CO2 + H2O ⇌ H+ + Bicarbonate | extracellular | - | cah-5 | -